Reaction: H2O + 2 Ferricytochrome c + Sulfite <-> Sulfate + 2 Ferrocytochrome c (SABIO-RK)

Starkeya novella: sulfite dehydrogenase (EC 1.8.2.1).
  Sulfite + Ferricytochrome c + H2O => Ferrocytochrome c + Sulfate; rate law Ping Pong; pH 8, 22 °C; Km(Ferricytochrome c) 2.5e-06 M
Starkeya novella: sulfite dehydrogenase (EC 1.8.2.1), soxC (Q9LAH5). Source: Sulfite:Cytochrome c oxidoreductase from Thiobacillus novellus. Purification, characterization, and molecular biology of a heterodimeric member of the sulfite oxidase family (PMID 10788424).
  Ferricytochrome c + H2O + Sulfite => Ferrocytochrome c + Sulfate; rate law Ping Pong; pH 8, 22 °C; Vmax 0.04167 mol s^-1 g^-1, Km(Sulfite) 2.7e-05 M, concentration(Sulfite) 4e-06 to 0.0001 M
  H2O + Ferricytochrome c + Sulfite => Ferrocytochrome c + Sulfate; rate law Ping Pong; pH 8, 22 °C; concentration(Ferricytochrome c) 1e-06 to 1.2e-05 M, Vmax 0.04167 mol s^-1 g^-1, Km(Ferricytochrome c) 4e-06 M
  Ferricytochrome c + Sulfite + H2O => Ferrocytochrome c + Sulfate; rate law Mixed inhibition; pH 8, 22 °C; concentration(Sulfite) 2e-06 to 1.6e-05 M, Ki(Sulfate) 0.024 M, concentration(Ferricytochrome c) 2e-05 to 0.0001 M, Km(Sulfite) 2.7e-05 M, Vmax 0.04167 mol s^-1 g^-1, Ki(Sulfate) 0.016 M